Category: secretin
Organism: Homo sapiens
Source: Almen2009, functional category of intercellular communication
Parent category: receptor

Members (9):
1. CRHR2, GHRHR, GIPR, GLP1R, GLP2R, GPR157, SCTR, VIPR1, VIPR2